Selenocysteinyl-tRNA(Sec) biosynthesis in Nitrobacter hamburgensis (strain DSM 10229 / NCIMB 13809 / X14)

Class: Aminoacyl-tRNA biosynthesis

Sub-pathway: L-seryl-tRNA(Sec) from L-serine and tRNA(Sec)
Step 1 of 1: Serine--tRNA ligase, gene serS (Nham_1791), UniProt Q1QME2, EC 6.1.1.11
  tRNA(Ser) + L-serine + ATP = L-seryl-tRNA(Ser) + AMP + diphosphate + H(+) [RHEA:12292]
  tRNA(Sec) + L-serine + ATP = L-seryl-tRNA(Sec) + AMP + diphosphate + H(+) [RHEA:42580]
  Location: Cytoplasm
  Function: Catalyzes the attachment of serine to tRNA(Ser). Is also able to aminoacylate tRNA(Sec) with serine, to form the misacylated tRNA L-seryl-tRNA(Sec), which will be further converted into selenocysteinyl-tRNA(Sec).
  Evidence for the pathway: by sequence model
